ICOS: innate immunity interactions
Curated in InnateDB. Organism: Homo sapiens.

ICOS interacts with Rc3h1 (physical association; ICOS rna). nuclease footprinting, PMID 20412057
ICOS interacts with Rc3h1 (transcriptional regulation; ICOS rna). anti tag coimmunoprecipitation, epithelial cell, embryonic kidney cell line, PMID 20639877; electrophoretic mobility shift assay, epithelial cell, embryonic kidney cell line, PMID 20639877
ICOS physically associates with ICOS (physical association). affinity chromatography technology, PMID 11169414; pull down, T cell, PMID 11169414
PIK3R1 interacts with ICOS (physical association). coimmunoprecipitation, CD4-positive helper T cell, PMID 18641334